DACH2 (dachshund homolog 2 (Drosophila))
Signalling relations curated in SPIKE. Organism: Homo sapiens.

Upstream: SIX1 inhibits (-) DACH2 by transcription regulation [Ozaki 2004, PMID 14695375]
Upstream: PAX3 activates (+) DACH2 by transcription regulation [Ozaki 2004, PMID 14695375]
Downstream: DACH2 activates (+) PAX3 [Ozaki 2004, PMID 14695375]